chondroitin-sulfate-ABC exolyase
EC 4.2.2.21
Class: Lyases > Carbon-oxygen lyases > Acting on polysaccharides
Systematic name: chondroitin-sulfate-ABC exolyase
Also called: chondroitinase (ambiguous); chondroitin ABC eliminase (ambiguous); chondroitinase ABC (ambiguous); chondroitin ABC lyase (ambiguous); chondroitin sulfate ABC lyase (ambiguous); ChS ABC lyase (ambiguous); chondroitin sulfate ABC exoeliminase; chondroitin sulfate ABC exolyase; ChS ABC lyase II

Reaction:
Exolytic removal of Delta4-unsaturated disaccharide residues from the non-reducing ends of both polymeric chondroitin/dermatan sulfates and their oligosaccharide fragments.

Reactions in KEGG:
Dermatan 4-sulfate <=> n 4-Deoxy-beta-D-gluc-4-enuronosyl-(1,3)-N-acetyl-D-galactosamine 4-sulfate (R10871)
Chondroitin 4-sulfate <=> n 4-Deoxy-beta-D-gluc-4-enuronosyl-(1,3)-N-acetyl-D-galactosamine 4-sulfate (R10870)
Chondroitin 6-sulfate <=> n 4-Deoxy-beta-D-gluc-4-enuronosyl-(1,3)-N-acetyl-D-galactosamine 6-sulfate (R10872)

Comment:
This enzyme degrades a variety of glycosaminoglycans of the chondroitin-sulfate- and dermatan-sulfate type. Chondroitin sulfate, chondroitin-sulfate proteoglycan and dermatan sulfate are the best substrates but the enzyme can also act on hyaluronan at a much lower rate. Keratan sulfate, heparan sulfate and heparin are not substrates. The related enzyme EC 4.2.2.20, chondroitin-sulfate-ABC endolyase, has the same substrate specificity but produces a mixture of oligosaccharides of different sizes that are ultimately degraded to tetra- and disaccharides [4]. Both enzymes act by the removal of a relatively acidic C-5 proton of the uronic acid followed by the elimination of a 4-linked hexosamine, resulting in the formation of an unsaturated C4---C5 bond on the hexuronic acid moiety of the products [4,6].

Orthologs:
chondroitin-sulfate-ABC endolyase/exolyase (K08961)

History:
EC 4.2.2.21 created 2006 (EC 4.2.2.4 created 1972, part-incorporated 2006 (EC 4.2.99.6 created 1965, part incorporated 1976)), modified 2010

References:
Yamagata T et al. Purification and properties of bacterial chondroitinases and chondrosulfatases. J Biol Chem 243:1523-35 (1968) PMID:5647268
Saito H et al. Enzymatic methods for the determination of small quantities of isomeric chondroitin sulfates. J Biol Chem 243:1536-42 (1968) PMID:4231029
Suzuki S et al. Formation of three types of disulfated disaccharides from chondroitin sulfates by chondroitinase digestion. J Biol Chem 243:1543-50 (1968) PMID:5647269
Hamai A et al. Two distinct chondroitin sulfate ABC lyases. An endoeliminase yielding tetrasaccharides and an exoeliminase preferentially acting on oligosaccharides. J Biol Chem 272:9123-30 (1997) PMID:9083041
Huckerby TN et al. Characterization of oligosaccharides from the chondroitin/dermatan sulfates. 1H-NMR and 13C-NMR studies of reduced trisaccharides and hexasaccharides. FEBS J 272:6276-86 (2005) PMID:16336265
Zhang Z et al. Liquid chromatography-mass spectrometry to study chondroitin lyase action pattern. Anal Biochem 385:57-64 (2009) PMID:18992215
